phospholipid remodeling (phosphatidate)

Organism: Saccharomyces cerevisiae S288C
Source: YeastCyc 27.5

Reaction steps:
1. 1-oleoyl-sn-glycerol 3-phosphate + oleoyl-CoA => dioleoyl phosphatidate + coenzyme A (EC 2.3.1.51; RXN-15043)
   enzyme: lysophosphatidic acid acyltransferase, encoded by ICT1 (YLR099C)
   enzyme: acyl-CoA:lyso-phosphatidate acyltransferase, encoded by ALE1 (YOR175C); inhibited by Zn2+; evidence: experimental, PMID 17652094, 17726007, 17996202
   enzyme: oleoyl-CoA:lysophosphatidate acyltransferase, encoded by SLC1 (YDL052C); activated by Mg2+, a 2,3,4-saturated 2-lysophosphatidate; evidence: experimental, PMID 8408076, 1767529
   enzyme: oleoyl-CoA: lysophosphatidate acyltransferase, encoded by LOA1 (YPR139C); evidence: experimental, PMID 22090344
   enzyme: oleoyl-CoA:lysophosphatidate acyltransferase, encoded by TGL5 (YOR081C); inhibited by Cu2+, Zn2+, Triton X-100; Km oleoyl-CoA 29.3 µM, 1-oleoyl-sn-glycerol 3-phosphate 18.7 µM; evidence: experimental, PMID 16135509, 20016004
   enzyme: oleoyl-CoA: lysophosphatidate acyltransferase, encoded by TGL4 (YKR089C); inhibited by Cu2+, Zn2+, Triton X-100; Km oleoyl-CoA 15.1 µM, 1-oleoyl-sn-glycerol 3-phosphate 14.3 µM; evidence: experimental, PMID 16135509, 16267052, 19150427, 20332534
   follows step 2
2. dioleoyl phosphatidate + H2O => 1-oleoyl-sn-glycerol 3-phosphate + oleate + H+ (EC 3.1.1.4; RXN-15068)
   enzyme: dioleoyl phosphatidate lipase, encoded by TGL4 (YKR089C)

Genes (6): ICT1, ALE1, SLC1, LOA1, TGL5, TGL4

Identifier: PWY-7417
Pathway class: Phospholipid Biosynthesis
Linked pathways: dioleoyl phosphatidate -> superpathway phosphatidate biosynthesis (yeast) -> triacylglycerol biosynthesis
Evidence: experimental
References: PMID 22345606, 14321173, 31173, 14413818, 17726007, 16339082, 20332534, 22090344, 19608739, 7871882, 16135509, 16267052, 20016004, 8408076, 1767529

Summary:
The homeostasis of glycerophospholipids constitutes an indispensable element for buildup, maintenance and component dynamics of cell membranes in all organisms. The many different phospholipid molecular species found in yeast basically vary in their composition of fatty acids esterified to the sn-1 and sn-2 position of a phosphorylated glycerol and a head group which can either be a choline, ethanolamine, L-serine, myo-inositol or the one phospholipid without a head group, i.e. phosphatidate (for example 1-18:1-2-18:1-phosphatidylethanolamine) [PMID 14321173, 22345606]. After the de novo synthesis of phospholipids in the Kennedy pathway (see triacylglycerol biosynthesis, phosphatidylcholine biosynthesis I) glycerophospholipids can be degraded (see triacylglycerol degradation, phospholipids degradation) and remodeled (this pathway; see also phospholipid remodeling (phosphatidylethanolamine) and phospholipid remodeling (phosphatidate)). The latter has been proposed by William E.M. Lands [PMID 14413818] who describes in the eponymous 'Lands cycle' a de-acylation-re-acylation process of phospholipids typically characterized by saturated acyl chains at the sn-1 and unsaturated acyl chains at the sn-2 position [PMID 7871882].

This remodeling process starts with the de-acylation at the sn-2 position of phospholipids catalyzed by phospholipases (e.g. phospholipase A2) generating the corresponding lyso-phospholipids. The resulting lyso-phospholipids represent the substrates for acyl-CoA dependent lyso-phospholipid acyltransferases or phospholipid transacylases which can re-acylate the sn-2 position. Generally, the Lands cycle constitutes an exchange of fatty acids at the sn-2 position which is an substantial factor in the maintenance of the homeostasis of phospholipids [PMID 17010666]. This de- and re-acylation process translates into many physiological functions, for example increasing membrane fluidity through a higher percentage of unsaturated acyl chains, re-esterification of exogenous lyso-phospholipids [PMID 17726007], buffering excess toxic fatty acids [PMID 22090344, 19608739] and maintenance of the intrinsic membrane curvature necessary to preserve membrane integrity [PMID 16339082, 31173].

Phosphatidate (PA) is a central metabolite for the biosynthesis of major phospholipids such as phosphatidylcholine (PC), phosphatidylethanolamine (PE), phosphatidylserine (PS) and phosphatidylinositol (PI) because they are synthesized through the metabolization of PA via the CDP-diacylglycerol pathway (see CDP-diacylglycerol biosynthesis I) [PMID 20332534]. It is not unexpected therefore that many of the lyso-phospholipid acyltransferases accept lyso-phosphatidate, e.g. 1-oleoyl-sn-glycerol 3-phosphate as substrate and re-esterify it to the corresponding phosphatidate molecular species, e.g. dioleoyl phosphatidate with varying efficiency. Besides the triacylglycerol lipases TGL4p [PMID 16135509, 16267052, 20332534] and TGL5p [PMID 16135509, 20016004] which also demonstrated oleoyl-CoA:lysophosphatidate acyltransferase (LPAT) activity the major LPATs in Saccharomyces cerevisiae are SLC1p [PMID 8408076, 1767529] and LOA1p [PMID 22090344] which have both a dual location at the endoplasmatic reticulum and lipid droplets in the yeast cell. The reverse reaction, i.e. deacylation of phosphatidate by a phospholipase A2 activity as shown for TGL4p is possible but remains to be shown.
